Organism: Homo sapiens

Regulation collected from pathway and interaction resources:
1. IL7 (Interleukin-7) acts on [this complex] [CellChatDB, CellPhoneDB, DLRP, HPMR, ICELLNET; PMID 10390077, 11858939, 7522165, 9010926, 15546386]

Intercellular roles and location: adhesion, cell adhesion, cell surface, extracellular, intracellular, plasma membrane, plasma membrane transmembrane, receptor, transmembrane

Target: IL2RG+IL7R
Identifier: complex of P16871_P31785